PRS3 (SGD:S000001003)
Organism: Saccharomyces cerevisiae S288C
Type: Gene Ontology causal activity model

Annotated activities:
- PRS3 acts in 5-phosphoribose 1-diphosphate biosynthetic process [mutant phenotype: PMID 10212224]
Other statements:
- PRS3 (contributes to ribose phosphate diphosphokinase activity) [genetic interaction: PMID 15280369]
- PRS3 (located in cytoplasm) [high throughput direct assay: PMID 14562095]
- PRS3 (part of ribose phosphate diphosphokinase complex) [direct assay: PMID 15280369]